n-decyl alcohol
Homo sapiens, Comparative Toxicogenomics Database, MeSH C029383

N-decyl alcohol results in increased activity of protein:
- CFTR (PMID 14967738)

Effects on cell and tissue processes:
- [triphenylphosphine binds to n-decyl alcohol binds to 2,3-dihydroxybenzoic acid] which results in increased aerobic respiration, in Mammary Glands, Human, Cell Line, Tumor (PMID 27554043)
- [triphenylphosphine binds to n-decyl alcohol binds to 2,5-dihydroxybenzoic acid] which results in increased aerobic respiration, in Mammary Glands, Human, Cell Line, Tumor (PMID 27554043)
- [triphenylphosphine binds to n-decyl alcohol binds to Gallic Acid] which results in increased aerobic respiration, in Mammary Glands, Human, Cell Line, Tumor (PMID 27554043)
- [triphenylphosphine binds to n-decyl alcohol binds to protocatechuic acid] which results in increased aerobic respiration, in Mammary Glands, Human, Cell Line, Tumor (PMID 27554043)
- [triphenylphosphine binds to n-decyl alcohol binds to Salicylic Acid] which results in increased aerobic respiration, in Mammary Glands, Human, Cell Line, Tumor (PMID 27554043)
- [triphenylphosphine binds to n-decyl alcohol binds to 2,5-dihydroxybenzoic acid] which results in increased positive regulation of apoptotic process, in Mammary Glands, Human, Cell Line, Tumor (PMID 27554043)
- [triphenylphosphine binds to n-decyl alcohol binds to protocatechuic acid] which results in increased positive regulation of apoptotic process, in Mammary Glands, Human, Cell Line, Tumor (PMID 27554043)
- dorsomorphin promotes the reaction [[triphenylphosphine binds to n-decyl alcohol binds to 2,5-dihydroxybenzoic acid] which results in decreased positive regulation of ATP biosynthetic process], in Mammary Glands, Human, Cell Line, Tumor (PMID 27554043)
- dorsomorphin promotes the reaction [[triphenylphosphine binds to n-decyl alcohol binds to protocatechuic acid] which results in decreased positive regulation of ATP biosynthetic process], in Mammary Glands, Human, Cell Line, Tumor (PMID 27554043)
- P(1),P(5)-di(adenosine-5'-)pentaphosphate promotes the reaction [[triphenylphosphine binds to n-decyl alcohol binds to 2,5-dihydroxybenzoic acid] which results in decreased positive regulation of ATP biosynthetic process], in Mammary Glands, Human, Cell Line, Tumor (PMID 27554043)
- P(1),P(5)-di(adenosine-5'-)pentaphosphate promotes the reaction [[triphenylphosphine binds to n-decyl alcohol binds to protocatechuic acid] which results in decreased positive regulation of ATP biosynthetic process], in Mammary Glands, Human, Cell Line, Tumor (PMID 27554043)
- [triphenylphosphine binds to n-decyl alcohol binds to 2,3-dihydroxybenzoic acid] which results in decreased positive regulation of ATP biosynthetic process, in Mammary Glands, Human, Cell Line, Tumor (PMID 27554043)
- [triphenylphosphine binds to n-decyl alcohol binds to 2,5-dihydroxybenzoic acid] which results in decreased positive regulation of ATP biosynthetic process, in Mammary Glands, Human, Cell Line, Tumor (PMID 27554043)
- [triphenylphosphine binds to n-decyl alcohol binds to Gallic Acid] which results in decreased positive regulation of ATP biosynthetic process, in Mammary Glands, Human, Cell Line, Tumor (PMID 27554043)
- [triphenylphosphine binds to n-decyl alcohol binds to protocatechuic acid] which results in decreased positive regulation of ATP biosynthetic process, in Mammary Glands, Human, Cell Line, Tumor (PMID 27554043)
- [triphenylphosphine binds to n-decyl alcohol binds to Salicylic Acid] which results in decreased positive regulation of ATP biosynthetic process, in Mammary Glands, Human, Cell Line, Tumor (PMID 27554043)
- [triphenylphosphine binds to n-decyl alcohol binds to 2,3-dihydroxybenzoic acid] which results in increased positive regulation of cell death, in Mammary Glands, Human, Cell Line, Tumor (PMID 27554043)
- [triphenylphosphine binds to n-decyl alcohol binds to Gallic Acid] which results in increased positive regulation of cell death, in Mammary Glands, Human, Cell Line, Tumor (PMID 27554043)
- [triphenylphosphine binds to n-decyl alcohol binds to Salicylic Acid] which results in increased positive regulation of cell death, in Mammary Glands, Human, Cell Line, Tumor (PMID 27554043)
- [triphenylphosphine binds to n-decyl alcohol binds to 2,5-dihydroxybenzoic acid] which results in decreased positive regulation of cell migration, in Mammary Glands, Human, Cell Line, Tumor (PMID 27554043)
- [triphenylphosphine binds to n-decyl alcohol binds to protocatechuic acid] which results in decreased positive regulation of cell migration, in Mammary Glands, Human, Cell Line, Tumor (PMID 27554043)
- [triphenylphosphine binds to n-decyl alcohol binds to 2,3-dihydroxybenzoic acid] which results in decreased positive regulation of mitochondrial membrane potential, in Mammary Glands, Human, Cell Line, Tumor (PMID 27554043)
- [triphenylphosphine binds to n-decyl alcohol binds to 2,5-dihydroxybenzoic acid] which results in decreased positive regulation of mitochondrial membrane potential, in Mammary Glands, Human, Cell Line, Tumor (PMID 27554043)
- [triphenylphosphine binds to n-decyl alcohol binds to Gallic Acid] which results in decreased positive regulation of mitochondrial membrane potential, in Mammary Glands, Human, Cell Line, Tumor (PMID 27554043)
- [triphenylphosphine binds to n-decyl alcohol binds to protocatechuic acid] which results in decreased positive regulation of mitochondrial membrane potential, in Mammary Glands, Human, Cell Line, Tumor (PMID 27554043)
- [triphenylphosphine binds to n-decyl alcohol binds to Salicylic Acid] which results in decreased positive regulation of mitochondrial membrane potential, in Mammary Glands, Human, Cell Line, Tumor (PMID 27554043)
- [triphenylphosphine binds to n-decyl alcohol binds to 2,3-dihydroxybenzoic acid] which results in increased positive regulation of reactive oxygen species biosynthetic process, in Mammary Glands, Human, Cell Line, Tumor (PMID 27554043)
- [triphenylphosphine binds to n-decyl alcohol binds to 2,5-dihydroxybenzoic acid] which results in increased positive regulation of reactive oxygen species biosynthetic process, in Mammary Glands, Human, Cell Line, Tumor (PMID 27554043)
- [triphenylphosphine binds to n-decyl alcohol binds to Gallic Acid] which results in increased positive regulation of reactive oxygen species biosynthetic process, in Mammary Glands, Human, Cell Line, Tumor (PMID 27554043)
- [triphenylphosphine binds to n-decyl alcohol binds to protocatechuic acid] which results in increased positive regulation of reactive oxygen species biosynthetic process, in Mammary Glands, Human, Cell Line, Tumor (PMID 27554043)
- [triphenylphosphine binds to n-decyl alcohol binds to Salicylic Acid] which results in increased positive regulation of reactive oxygen species biosynthetic process, in Mammary Glands, Human, Cell Line, Tumor (PMID 27554043)
